3-deoxy-D-manno-octulosonate biosynthesis in Bradyrhizobium diazoefficiens (strain JCM 10833 / BCRC 13528 / IAM 13628 / NBRC 14792 / USDA 110)

Class: Carbohydrate biosynthesis

Sub-pathway: 3-deoxy-D-manno-octulosonate from D-ribulose 5-phosphate
Step 2 of 3: 2-dehydro-3-deoxyphosphooctonate aldolase, gene kdsA (bll4800), UniProt Q89KV0, EC 2.5.1.55
  D-arabinose 5-phosphate + phosphoenolpyruvate + H2O = 3-deoxy-alpha-D-manno-2-octulosonate-8-phosphate + phosphate [RHEA:14053]
  Location: Cytoplasm
  Evidence for the pathway: by sequence model
